Subunit: S100A5
Organism: Homo sapiens

Complexes listed under this subunit:
1. S100A5 x2 [PDB; PDB:6wn7, PDB:4dir, PDB:2kax, PDB:2kay]